A biosynthetic gene cluster
Organism: Saccharopolyspora erythraea NRRL 2338 (NCBI taxon 405948)
Biosynthetic class: ribosomal, RiPP (RiPP type Lanthipeptide)
Locus: AM420293.1, positions 4704394-4710596. Evidence linking the locus to the compound: Heterologous expression
Annotation: completeness complete, quality questionable.

Genes, in cluster order
- SACE_4230 (CAM03499.1): serine/threonine protein kinase. predicted role: biosynthetic; domains micKC, Pkinase, APH
- SACE_4231 (CAM03500.1): hypothetical protein
- ramA (SACE_4232, CAM03501.1): putative ABC transporter. predicted role: transport
- ramB (SACE_4233, CAM03502.1): putative ABC transporter. predicted role: transport

Operon: SACE_4230

References: PMID 22556031

This cluster makes Ery-9, Ery-6, Ery-8, Ery-7 and 3 more (MIBiG BGC0000513).

Compounds
- Ery-9: C119H173N35O35S2, 2860.3120 Da
- Ery-6: C104H156N32O29S2, 2525.2000 Da
- Ery-8: C110H164N34O33S2, 2697.2480 Da
- Ery-7: C108H161N33O32S2, 2640.2270 Da
- Ery-5: C99H149N31O28S2, 2428.1470 Da
- Ery-4: C96H146N30O27S2, 2341.1150 Da
- Ery-3: C90H139N27O25S2, 2204.0560 Da